IL7R (interleukin 7 receptor)
Homo sapiens, PhosphoSitePlus regulatory sites

Protein type: Membrane protein, integral; Receptor, cytokine
UniProt: P16871

Modified sites with a known effect (1):
- Y449 phosphorylation: GSNQEEAyVTMSSFY | function: molecular association, regulation | protein binding: PIK3R1 (induced) | PMID 7522165
